Reaction: 4a-Hydroxytetrahydrobiopterin (MNXM1091948) = Dihydrobiopterin (MNXM1092880) + H2O (WATER)
Not balanced or not checked.
Compounds:
- 4a-Hydroxytetrahydrobiopterin (MNXM1091948; biggM:4a_hthptn)
- Dihydrobiopterin (MNXM1092880; biggM:dhptn)
- H2O (WATER; mnx:WATER), H2O, charge 0, SMILES [H]O[H]

The same reaction in each source database:
- BiGG: H2O H2O + Dihydrobiopterin = 4a-Hydroxytetrahydrobiopterin

Names: 4a-hydroxytetrahydrobiopterin dehydratase

Source identifiers: BiGG 4HTHBPNDH
MetaNetX MNXR154024
